PTEN modulates cell survival and proliferation by suppressing PI3K/Akt signaling
Deciphering the Importance of Glycosphingolipids on Cellular and Molecular Mechanisms Associated with Epithelial-to-Mesenchymal Transition in Cancer. Cécile Cumin, et al. Biomolecules. 2021 Jan;11(1):62. PMC7824851, F4

(A) PTEN modulates cell survival and proliferation by suppressing PI3K/Akt signaling. ST3GAL5 silencing reduced ganglioside expression and activated PI3K/Akt signaling inhibits cell migration and invasion []. While, the exogenous ganglioside GM3 stabilizes p53, inducing an increase in the p21WAF1 protein, involving inhibition of cell proliferation []. (B) GD3S regulates EMT through the activation of the c-met signaling pathway []. In PC12 cells, GD3S continuously activate Trka and ERK1/2 and enhanced proliferation []. Finally, in breast cancer stem-like cells, a higher GD2 expression activates the FAK–AKT–mTOR signaling pathway [].

Text mining of the figure suggests these Homo sapiens genes: PTEN, MDM2, AKT3, MTOR
Text mining of the figure suggests these Mus musculus genes: Pten, Mdm2, Akt3, Mtor
